Regulon: LexA regulon
Organism: Photorhabdus luminescens subsp. laumondii TTO1
Source: RegPrecise 3
Regulator type: Transcription factor
Regulation mode: repressor
Size: 16 genes in 15 operons
Method: comparative genomics reconstruction; positions are relative to the first gene's start codon
Biological process: SOS response
Effector: DNA damage
Regulator family: LexA
Regulator locus tag: plu4374
Regulog: LexA - Enterobacteriales

Regulated operons:
Operon uvrD
  Site: TTCTGTATAAAAACACAGCA at -55 (score 5)
  uvrD (plu4636): ATP-dependent DNA helicase II
Operon recA
  Site: TGCTGTATGATTATACAGTA at -100 (score 5.8)
  recA (plu1249): Recombinase A
Operon sulA
  Site: TACTGTATATTAATACAGTT at -40 (score 6)
  sulA (plu1776): Cell division inhibitor sulA
Operon dinB
  Site: TTATGTATGTTTATACAGTT at -42 (score 4.8)
  dinB (plu1239): DNA polymerase IV (EC 2.7.7.7)
Operon lexA
  Site: GACTGTATAAACAAACAGGG at -26 (score 5.2)
  lexA (plu4374): LexA repressor
Operon ftsK
  Site: TCCTGTTTATGCATACAGTT at -81 (score 5.5)
  ftsK (plu1601): DNA translocase FtsK
Operon ydjM
  Site: GACTGTATGGATAGACAGTT at -37 (score 5)
  ydjM (plu2679): membrane-bound metal-dependent hydrolase
Operon recN
  Sites: TACTGTATAAAAAACCAGTT at -68 (score 5.6); TACTGTATGAAGATACAGAG at -46 (score 4.8); AGGTGTTTTTATACACAGGA at -28 (score 4.5)
  recN (plu3374): DNA repair protein RecN
Operon uvrB
  Site: AGCTGGTTTTATATCCAGTA at -56 (score 5.3)
  uvrB (plu1491): Excinuclease ABC subunit B
Operon ruvA-ruvB
  Site: GGCTGGATATGCATCCAGCT at -85 (score 4.6)
  ruvA (plu2111): Holliday junction helicase subunit A
  ruvB (plu2112): Holliday junction DNA helicase B
Operon tag
  Site: ACTTGTATATCTATACAGTT at -65 (score 5.1)
  tag (plu0292): DNA-3-methyladenine glycosylase I
Operon ssb
  Site: GACTGATTAGATATACAGTA at -169 (score 5.3)
  ssb (plu4349): single-strand binding protein
Operon dinI
  Site: TACTGTTTATATGAACAGTA at -65 (score 5.7)
  dinI (plu1815): DNA damage-inducible protein
Operon uvrA
  Site: TACTGTATATCTAATCAGTC at -209 (score 5.3)
  uvrA (plu4350): excinuclease ABC subunit A
Operon rmuC
  Site: TTCTGGACATCTATACAGTA at -65 (score 5)
  rmuC (plu4414): DNA recombination protein RmuC
